TamL, FAD-dependent oxidase (MITE MITE0000243; uniprot D3Y1I2, genpept ADC79636.1)

Organism: Streptomyces sp. 307-9
Cluster: tirandamycin (MIBiG BGC0001052)
Cofactors: FAD
Auxiliary enzymes: TamI (Cytochrome P450)
Works in tandem with TamI in tirandamycin biosynthesis in a oxygenation-oxidation-oxygenation cascade.

Reaction 1: oxidation. TamL oxidizes the C-10 hydroxy to a keton in the tirandamycin biosynthetic pathway. High substrate specificity.
  CC(C=CC(O)=C1C(=O)CNC1=O)=CC(C)C1OC2(C)OC(C(O)C=C2C)C1C => CC(C=CC(O)=C1C(=O)CNC1=O)=CC(C)C1OC2(C)OC(C(=O)C=C2C)C1C (Oxidizes tirandamycin E to tirandamycin D.) [intermediate]
  reaction SMARTS: [#8:1]1-[#6:3]2(-[#8:9]-[#6:10](-[#6:13](-[#6:15]=[#6:16](-[#6:18])-[#6:17]=[#6:19]-[#6:20](=[#6:22]3-[#6:27](=[#8:28])-[#7:26]-[#6:25]-[#6:23]-3=[#8:24])-[#8:21])-[#6:14])-[#6:11](-[#6:2]-1-[#6:8](-[#8])-[#6:6]=[#6:5]-2-[#6:7])-[#6:12])-[#6:4]>>[#8:1]1-[#6:3]2(-[#8:9]-[#6:10](-[#6:13](-[#6:15]=[#6:16](-[#6:18])-[#6:17]=[#6:19]-[#6:20](=[#6:22]3-[#6:27](=[#8:28])-[#7:26]-[#6:25]-[#6:23]-3=[#8:24])-[#8:21])-[#6:14])-[#6:11](-[#6:2]-1-[#6:8](=[#8])-[#6:6]=[#6:5]-2-[#6:7])-[#6:12])-[#6:4]
  evidence: Heterologous expression, In vitro assay, Knock-out studies; doi:10.1038/nchem.1087

References: doi:10.1002/cbic.200900658, doi:10.1038/nchem.1087, doi:10.1021/np9005597